Pold1: innate immunity interactions
Curated in InnateDB. Organism: Mus musculus.

- Complex of 20 interactors (physical association). pull down, B cell, B-lymphoma cell line, PMID 21186367
- Eed interacts with Pold1 (physical association). coimmunoprecipitation, stem cell, embryo, PMID 24457600; affinity chromatography technology, PMID 24457600